CADPS2 (Ca++-dependent secretion activator 2)
Signalling relations curated in SPIKE. Organism: Homo sapiens.

Upstream: ATM regulates (effect not stated) CADPS2 by phosphorylation [Matsuoka 2007, PMID 17525332]
Interacts with: UBE2D4 (Y2H) [PMID 19690564]; UBE2E3 (Y2H) [PMID 19690564]; UBE2D2 (Y2H) [PMID 19690564]; UBE2D1 (Y2H) [PMID 19690564]; UBE2E1 (Y2H) [PMID 19690564]; UBE2D3 (Y2H) [PMID 19690564]; ZMYND10 (Y2H) [PMID 19690564]